MYL3: pathway-derived functional interactions
Reactome functional interaction network. Organism: Homo sapiens.

MYL3 acts on [catalysis, same complex, shared input] ACTN2, ACTN3, DES, DMD, MYBPC1, MYBPC2, MYBPC3, NEB, TCAP, TMOD1, TNNC1, TNNC2, TNNI1, TNNI2, TNNI3, TNNT1, TNNT2, TNNT3, TPM1, TPM2, TPM3, TPM4, TTN, VIM.
MYL3 acts on and is acted on by [catalysis, same complex, shared input] MYH3, MYH6, MYH8.
MYL3 acts on and is acted on by [catalysis, shared input] MYL1, MYL2, MYL4.